Curated chemical-gene interactions, Comparative Toxicogenomics Database
Organism: Mus musculus

The compound results in increased expression of mRNA:
- Hpgds (PMID 21669866)

Interactions in context:
- the compound inhibits the reaction [Cadmium Chloride results in decreased activity of ALAD protein] (PMID 17624921)
- [the compound co-treated with Glucose] results in increased activity of GCK protein (PMID 23795780)
- the compound inhibits the reaction [GPX1 gene mutant form inhibits the reaction [Glucose results in increased secretion of INS1 protein]] (PMID 23795780)
- the compound inhibits the reaction [[Lipopolysaccharides co-treated with IFNG protein] results in increased expression of NOS2 mRNA] (PMID 12794164)
- the compound inhibits the reaction [[Lipopolysaccharides co-treated with IFNG protein] results in increased expression of NOS2 protein] (PMID 12794164)
- the compound inhibits the reaction [SOD1 gene mutant form inhibits the reaction [Glucose results in increased secretion of INS1 protein]] (PMID 23795780)
- the compound promotes the reaction [Glucose results in increased secretion of INS1 protein] (PMID 23795780)
- the compound inhibits the reaction [NGF protein results in increased phosphorylation of and results in increased activity of MAPK1 protein] (PMID 20495008)
- the compound inhibits the reaction [NGF protein results in increased phosphorylation of and results in increased activity of MAPK3 protein] (PMID 20495008)
- [the compound co-treated with Glucose] results in increased expression of PDX1 protein (PMID 23795780)
- [the compound co-treated with Glucose] results in increased expression of SLC2A2 protein (PMID 23795780)
- [the compound co-treated with Glucose] results in decreased expression of UCP2 protein (PMID 23795780)

Effects on cell and tissue processes:
- the compound promotes the reaction [INS protein results in increased establishment of protein localization to plasma membrane], in 3T3-L1 Cells (PMID 30591588)
- the compound promotes the reaction [[INS protein results in increased establishment of protein localization to plasma membrane] which affects the localization of SLC2A4 protein], in 3T3-L1 Cells (PMID 30591588)
- the compound affects the reaction [Cadmium Chloride results in decreased L-ascorbic acid biosynthetic process], in Testis (PMID 17624921)
- the compound inhibits the reaction [Cadmium Chloride results in increased lipid catabolic process], in Testis (PMID 17624921)
- the compound inhibits the reaction [Antigens results in increased positive regulation of hydrogen peroxide biosynthetic process], in Bone Marrow, Mast Cells, Cells, Cultured (PMID 19467708)
- the compound promotes the reaction [Antigens results in increased positive regulation of superoxide anion generation], in Bone Marrow, Mast Cells, Cells, Cultured (PMID 19467708)
- the compound inhibits the reaction [Ceruletide results in increased regulation of organ growth], in Pancreas (PMID 1713672)
- the compound inhibits the reaction [[Choline deficiency co-treated with Ethionine] results in increased regulation of organ growth], in Pancreas (PMID 1713672)

Compound: ebselen (MeSH C042986)
